Idi2, isopentenyl-diphosphate delta isomerase 2 (Rattus norvegicus)
============================================================

Lipid-related gene in the LIPID MAPS Proteome Database (LMP013606). Gene ID 502143.

Synonyms: RGD1559783; RGD1562352;
Alternate names: isopentenyl-diphosphate delta isomerase 2;
Map Location: 17q12.1